A drug

[Properties]
Formula: C17H26N2O. HCl. H2O
Exact mass: 328.1918
Mol weight: 328.88

[Efficacy]
Anesthetic (local)

[Targets]
SCN1A
SCN2A
SCN3A
SCN4A
SCN5A
SCN8A
SCN9A
SCN10A
SCN11A

[Pathways of the targets]
Dopaminergic synapse (hsa04728)

[Metabolism]
Enzyme: CYP1A2, CYP3A4

[Class]
Neuropsychiatric agent
DG02030  Anesthetics
DG01675  Local anesthetic
DG01673  Amide type local anesthetic
Metabolizing enzyme substrate
DG01892  CYP1A2 substrate
DG01633  CYP3A/CYP3A4 substrate
DG02913  CYP3A4 substrate

Name of this drug: Ropivacaine hydrochloride (USP)
KEGG drug D04048
Also called: Ropivacaine hydrochloride hydrate (JAN); Anapeine (TN)

[Products]
ROPIVACAINE HYDROCHLORIDE (Amneal Pharmaceuticals LLC), ROPIVACAINE HYDROCHLORIDE (Anthea Pharma Private Limited), ROPIVACAINE HYDROCHLORIDE (Baxter Healthcare Corporation), ROPIVACAINE HYDROCHLORIDE (Baxter Healthcare Corporation), ROPIVACAINE HYDROCHLORIDE (Caplin Steriles Limited), ROPIVACAINE HYDROCHLORIDE (Civica), ROPIVACAINE HYDROCHLORIDE (Eugia US LLC), ROPIVACAINE HYDROCHLORIDE (FRESENIUS KABI USA), ROPIVACAINE HYDROCHLORIDE (Gland Pharma Limited), ROPIVACAINE HYDROCHLORIDE (Glenmark Pharmaceuticals), ROPIVACAINE HYDROCHLORIDE (Hikma Pharmaceuticals USA), ROPIVACAINE HYDROCHLORIDE (Hikma Pharmaceuticals USA), ROPIVACAINE HYDROCHLORIDE (Meitheal Pharmaceuticals), ROPIVACAINE HYDROCHLORIDE (Mylan Institutional LLC), ROPIVACAINE HYDROCHLORIDE (NorthStar Rx LLC), ROPIVACAINE HYDROCHLORIDE (ProPharma Distribution), ROPIVACAINE HYDROCHLORIDE (SOLA Pharmaceuticals), ROPIVACAINE HYDROCHLORIDE (Sagent Pharmaceuticals), ROPIVACAINE HYDROCHLORIDE (Sagent Pharmaceuticals), ROPIVACAINE HYDROCHLORIDE (Somerset Therapeutics), ROPIVACAINE HYDROCHLORIDE (Sportpharm), ROPIVACAINE HYDROCHLORIDE (Sportpharm)

[Classification]
Anatomical Therapeutic Chemical (ATC) classification > N NERVOUS SYSTEM > N01 ANESTHETICS > N01B ANESTHETICS, LOCAL > N01BB Amides > N01BB09 Ropivacaine
Therapeutic category of drugs in Japan > 1  Agents affecting nervous system and sensory organs > 12  Agents affecting peripheral nervous system > 121  Local anesthetics > 1214  Xylidines
Drug groups > Neuropsychiatric agent > DG02030  Anesthetics > DG01675  Local anesthetic > DG01673  Amide type local anesthetic > DG00806  Ropivacaine
Drug groups > Metabolizing enzyme substrate > DG01892  CYP1A2 substrate > DG00806  Ropivacaine
Drug groups > Metabolizing enzyme substrate > DG01633  CYP3A/CYP3A4 substrate > DG02913  CYP3A4 substrate > DG00806  Ropivacaine
Target-based classification of drugs > Ion channels > Voltage-gated ion channels > Sodium channels > SCN1A
Target-based classification of drugs > Ion channels > Voltage-gated ion channels > Sodium channels > SCN2A
Target-based classification of drugs > Ion channels > Voltage-gated ion channels > Sodium channels > SCN3A
Target-based classification of drugs > Ion channels > Voltage-gated ion channels > Sodium channels > SCN4A
Target-based classification of drugs > Ion channels > Voltage-gated ion channels > Sodium channels > SCN5A
Target-based classification of drugs > Ion channels > Voltage-gated ion channels > Sodium channels > SCN8A
Target-based classification of drugs > Ion channels > Voltage-gated ion channels > Sodium channels > SCN9A
Target-based classification of drugs > Ion channels > Voltage-gated ion channels > Sodium channels > SCN10A
Target-based classification of drugs > Ion channels > Voltage-gated ion channels > Sodium channels > SCN11A
New drug approvals in Japan [br08318.html] > Drugs with new active ingredients
Drug metabolizing enzymes and transporters [br08309.html] > Drug metabolizing enzymes

[Comment]
Therapeutic category: 1214
ATC code: N01BB09
Chemical structure group: DG00806
Product (DG00806): D04048<JP/US>

[Cross-references]
CAS: 132112-35-7
PubChem: 47206010
LigandBox: D04048
NIKKAJI: J2.220.367C
